SCARA5 (Homo sapiens): relations recorded in Comparative Toxicogenomics Database
Gene-to-gene relations here were derived automatically, often by joining two papers through a shared chemical. They need not mean that one gene acts on the other.

SCARA5 controls production of hexane-1,6-diamine [PMID 25445006].
SCARA5 has its expression controlled by INS [PMID 28628672].
SCARA5 is affected by 3-isobutyl-1-methyl-7H-xanthine [PMID 28628672]; 4,4'-sulfonyldiphenol [PMID 33476716]; 5-aza-2'-deoxycytidine [PMID 23300844]; Arsenic [PMID 25304211]; Delta(9)-tetrahydrocannabinol [PMID 29691375]; N(alpha)-methyl-L-tryptophan [PMID 31054353]; aflatoxin B1 [PMID 30157460]; benzo[a]pyrene [PMID 27901495, 30157460]; benzo[e]pyrene [PMID 30157460]; bisphenol A [PMID 31601247]; cisplatin [PMID 23300844]; deoxynivalenol [PMID 26763390]; dexamethasone [PMID 22733784, 25047013, 28628672]; doxorubicin [PMID 29803840]; fulvestrant [PMID 31601247]; indometacin [PMID 28628672]; methapyrilene [PMID 30157460]; paracetamol [PMID 22230336, 33387578]; silicon dioxide [PMID 25895662]; valproic acid [PMID 25979313, 28001369].